Reaction: H+ + NADPH + Dithionitrobenzoic acid <-> NADP+ + 2 3-Carboxyl-4-nitrothiophenolate (SABIO-RK)

Plasmodium falciparum: thioredoxin-disulfide reductase (EC 1.8.1.9).
  - H+ + Dithionitrobenzoic acid + NADPH => NADP+ + 3-Carboxyl-4-nitrothiophenolate; rate law Competitive inhibition; recombinant; pH 7.6, 25 °C; concentration(NADPH) 0.00023 M, concentration(1-(2-Chlorophenyl)-5-(N-dimethylamino)-pent-2-en-3-one) 0 to 5e-05 M, concentration(unknown compound) 3.8e-08 M, concentration(Dithionitrobenzoic acid) 0.00015 to 0.0004 M, Ki(1-(2-Chlorophenyl)-5-(N-dimethylamino)-pent-2-en-3-one) 0.000147 ± 2.8e-06 M
Plasmodium falciparum: thioredoxin-disulfide reductase (EC 1.8.1.9), TRXR (Q25861). Source: Mechanism-based inactivation of thioredoxin reductase from Plasmodium falciparum by Mannich bases. Implication for cytotoxicity (PMID 14609342).
  - NADPH + Dithionitrobenzoic acid + H+ => 3-Carboxyl-4-nitrothiophenolate + NADP+; rate law Michaelis-Menten; recombinant; pH 7.6, 25 °C; Km(Dithionitrobenzoic acid) 0.0002106 ± 1.04e-05 M, kcat/Km(Dithionitrobenzoic acid) 4.667e+04 M^-1 s^-1, concentration(NADPH) 0.00023 M, concentration(unknown compound) 3.8e-08 M, concentration(Dithionitrobenzoic acid) 0.00015 to 0.0004 M
  - Dithionitrobenzoic acid + H+ + NADPH => NADP+ + 3-Carboxyl-4-nitrothiophenolate; inhibited by 1-(2-Chlorophenyl)-5-(N-dimethylamino)-pent-2-en-3-one; concentration(Enzyme) 1.5e-06 M, concentration(Dithionitrobenzoic acid) 0.003 M, concentration(NADPH) 0.000208 M, IC50(1-(2-Chlorophenyl)-5-(N-dimethylamino)-pent-2-en-3-one) 1.9e-06 M, concentration(1-(2-Chlorophenyl)-5-(N-dimethylamino)-pent-2-en-3-one) 0 to 2e-05 M
  - Dithionitrobenzoic acid + NADPH + H+ => NADP+ + 3-Carboxyl-4-nitrothiophenolate; inhibited by 1-(2-Chlorophenyl)-5-(N-trimethylamino)-pent-2-en-3-one; concentration(1-(2-Chlorophenyl)-5-(N-trimethylamino)-pent-2-en-3-one) 0 to 1e-05 M, concentration(Enzyme) 1.5e-06 M, concentration(NADPH) 0.000208 M, IC50(1-(2-Chlorophenyl)-5-(N-trimethylamino)-pent-2-en-3-one) 8e-07 M, concentration(Dithionitrobenzoic acid) 0.003 M
  - NADPH + H+ + Dithionitrobenzoic acid => 3-Carboxyl-4-nitrothiophenolate + NADP+; inhibited by 1-(2-Chlorophenyl)-5-(N-dipiperidinylamino)-pent-2-en-3-one; concentration(Dithionitrobenzoic acid) 0.003 M, IC50(1-(2-Chlorophenyl)-5-(N-dipiperidinylamino)-pent-2-en-3-one) 1.55e-05 M, concentration(NADPH) 0.000208 M, concentration(Enzyme) 1.5e-06 M, concentration(1-(2-Chlorophenyl)-5-(N-dipiperidinylamino)-pent-2-en-3-one) 0 to 0.0001 M
  - Dithionitrobenzoic acid + H+ + NADPH => NADP+ + 3-Carboxyl-4-nitrothiophenolate; inhibited by 3-(Dimethylamino)propiophenone; concentration(3-(Dimethylamino)propiophenone) 0 to 0.0001 M, concentration(Enzyme) 1.5e-06 M, concentration(Dithionitrobenzoic acid) 0.003 M, concentration(NADPH) 0.000208 M, IC50(3-(Dimethylamino)propiophenone) 1.54e-05 M
Rattus norvegicus: thioredoxin-disulfide reductase (EC 1.8.1.9), Txnrd1 (O89049). Source: Interactions of quinones with thioredoxin reductase: a challenge to the antioxidant role of the mammalian selenoprotein (PMID 14604985).
  - H+ + NADPH + Dithionitrobenzoic acid => 3-Carboxyl-4-nitrothiophenolate + NADP+; rate law Ping Pong; recombinant; pH 7, 25 °C; kcat/Km(Dithionitrobenzoic acid) 1.45e+05 ± 1.5e+04 M^-1 s^-1, kcat/Km(NADPH) 3.42e+06 ± 1.5e+05 M^-1 s^-1, concentration(Dithionitrobenzoic acid) 0.00015 to 0.0015 M, concentration(NADPH) 1e-05 to 0.0001 M, kcat 20.6 ± 0.3 s^-1
  - H+ + NADPH + Dithionitrobenzoic acid => 3-Carboxyl-4-nitrothiophenolate + NADP+; rate law Mixed product inhibition; recombinant; pH 7, 25 °C; Ki(NADP+) 0.0012 ± 0.0002 M, concentration(NADPH) 0.00015 M, concentration(NADP+) 0 to 0.0004 M, Ki(NADP+) 0.00027 ± 4e-05 M
  - H+ + Dithionitrobenzoic acid + NADPH => NADP+ + 3-Carboxyl-4-nitrothiophenolate; inhibited by 9,10-Phenanthroquinone; rate law Competitive inhibition; recombinant; pH 7, 25 °C; concentration(NADPH) 0.00015 M, concentration(9,10-Phenanthroquinone) 0 to 5e-05 M, Ki(9,10-Phenanthroquinone) 6.3e-06 ± 1e-06 M